Regulated operon: yobO
Organism: Bacillus subtilis 168
Source: DBTBS 4.1

Genes
Genes Synonyms Direction Genome position Function COG ID
yobO
+ 2076206..2078626

 

Operon evidence: downstream genes are on the opposite strand
Reference:

Promoters

Binding factor Regulation Location Absolute position Binding seq.(cis-element) Experimental evidence
CcpA Negative ND 2077380..2077402 TTAATGTAAGCGGATTCACAGCG Miwa Y, et al. (2000): RG

Terminator

No Data
